WFIKKN1 (Homo sapiens): relations recorded in Comparative Toxicogenomics Database
Gene-to-gene relations here were derived automatically, often by joining two papers through a shared chemical. They need not mean that one gene acts on the other.

WFIKKN1 has its expression controlled by NOG [PMID 27188386].
WFIKKN1 is affected by Arsenic [PMID 36861143]; N(alpha)-methyl-L-tryptophan [PMID 31054353]; aristolochic acid A [PMID 33212167]; benzo[a]pyrene [PMID 26238291, 27901495]; cadmium atom [PMID 35301059]; cisplatin [PMID 27392435]; copper(II) sulfate [PMID 19549813]; dorsomorphin [PMID 27188386]; valproic acid [PMID 23179753, 24383497, 25979313, 26272509, 27188386, 28001369 and 1 more].